glycine biosynthesis II (MetaCyc pathway; reactions matched in BKMS-react)

1. glycine + [glycine-cleavage complex H protein] N6-[(R)-lipoyl]-L-lysine + H+ = [glycine-cleavage complex H protein] N6-aminomethyldihydrolipoyl-L-lysine + CO2
   enzyme: glycine dehydrogenase (aminomethyl-transferring) (EC 1.4.4.2) [Homo sapiens GLDC; Mus musculus Gldc; Saccharomyces cerevisiae S288C GCV2; Escherichia coli K-12 gcvP; Arabidopsis thaliana GLDP1, GLDP2; Bacillus subtilis subsp. subtilis str. 168 gcvPA, gcvPB]
   note: natural substrates, protein
   ids: MetaCyc GCVP-RXN
2. [glycine-cleavage complex H protein] N6-aminomethyldihydrolipoyl-L-lysine + tetrahydrofolate = [glycine-cleavage complex H protein] N6-dihydrolipoyl-L-lysine + 5,10-methylenetetrahydrofolate + ammonium
   enzyme: aminomethyltransferase (EC 2.1.2.10) [Homo sapiens AMT; Mus musculus Amt; Saccharomyces cerevisiae S288C GCV1; Escherichia coli K-12 gcvT; Arabidopsis thaliana GDCST; Bacillus subtilis subsp. subtilis str. 168 gcvT]
   note: natural substrates, protein
   ids: MetaCyc GCVT-RXN
3. [glycine-cleavage complex H protein] N6-dihydrolipoyl-L-lysine + NAD+ = [glycine-cleavage complex H protein] N6-[(R)-lipoyl]-L-lysine + NADH + H+
   enzyme: dihydrolipoyl dehydrogenase (EC 1.8.1.4) [Homo sapiens DLD; Mus musculus Dld; Saccharomyces cerevisiae S288C LPD1; Escherichia coli K-12 lpdA; Arabidopsis thaliana LPD1, LPD2; Bacillus subtilis subsp. subtilis str. 168 pdhD, bfmBC, acoL]
   note: A flavoprotein (FAD). A component of the multienzyme 2-oxo-acid dehydrogenase complexes. In the pyruvate dehydrogenase complex, it binds to the core of |FRAME: RXN0-1133 "EC 2.3.1.12, dihydrolipoyllysine-residue acetyltransferase"|, and catalyses oxidation of its dihydrolipoyl groups. It plays a similar role in the oxoglutarate and 3-methyl-2-oxobutanoate dehydrogenase complexes. Another substrate is the dihydrolipoyl group in the H-protein of the glycine-cleavage system (click here for diagram), in which it acts, together with |FRAME: GCVP-RXN "EC 1.4.4.2, glycine dehydrogenase (decarboxylating)"|, and |FRAME: GCVT-RXN "EC 2.1.2.10, aminomethyltransferase"|, to break down glycine. It can also use free dihydrolipoate, dihydrolipoamide or dihydrolipoyllysine as substrate. This enzyme was first shown to catalyse the oxidation of NADH by methylene blue; this activity was called diaphorase. The glycine cleavage system is composed of four components that only loosely associate: the P protein (|FRAME: GCVP-RXN "EC 1.4.4.2"|), the T protein (|FRAME: GCVT-RXN "EC 2.1.2.10"|), the L protein (|FRAME: 1.8.1.4-RXN "EC 1.8.1.4"|) and the lipoyl-bearing H protein |CITS: [15642479]|.; natural substrates, protein
   ids: MetaCyc RXN-8629
Gene names in square brackets are Swiss-Prot proteins with that EC number.